Relations of Homo sapiens SLC6A17 in Comparative Toxicogenomics Database, through Pathway Commons
This database curates links between chemicals and genes. Its gene-to-gene pairs are inferred by rule, often only because both genes are linked to the same chemical, so the cited papers may not show a direct effect.

SLC6A17 has its expression controlled by INS [PMID 28628672]; TGFB1 [PMID 30165855].
SLC6A17 is affected by 17beta-estradiol [PMID 30165855]; 3-isobutyl-1-methyl-7H-xanthine [PMID 28628672]; 4,4'-sulfonyldiphenol [PMID 28628672]; Aflatoxin B2 alpha [PMID 30157460]; CGP 52608 [PMID 28238834]; FR900359 [PMID 37730182]; N-methyl-4-phenylpyridinium [PMID 24810058]; acrylamide [PMID 32763439]; aflatoxin B1 [PMID 27153756, 30157460]; benzo[a]pyrene [PMID 27901495, 32234424]; benzo[e]pyrene [PMID 30157460]; dexamethasone [PMID 28628672]; doxorubicin [PMID 29803840]; indometacin [PMID 28628672]; lead(0) [PMID 28903495]; methapyrilene [PMID 30157460]; paracetamol [PMID 29067470]; perfluorooctanoic acid [PMID 37738295]; sunitinib [PMID 31533062]; temozolomide [PMID 31758290].
SLC6A17 is in a complex with RORA.